(Z)-but-2-ene-1,2,3-tricarboxylic acid (Saccharomyces cerevisiae): relations recorded in KEGG
Pathway Commons derived these pairs by rule from the database's reactions. Any PMIDs belong to those reactions, and may not test the pair.

(Z)-but-2-ene-1,2,3-tricarboxylic acid is produced from 2-Methylcitrate.